Organism: Eremothecium gossypii (strain ATCC 10895 / CBS 109.51 / FGSC 9923 / NRRL Y-1056) (Yeast) (Ashbya gossypii)

Sub-pathway: lanosterol from farnesyl diphosphate
Step 1 of 3: Squalene synthase, gene ERG9 (AFR444C), UniProt Q752X9, EC 2.5.1.21
  2 (2E,6E)-farnesyl diphosphate + NADPH + H(+) = squalene + 2 diphosphate + NADP(+) [RHEA:32295]
  2 (2E,6E)-farnesyl diphosphate + NADH + H(+) = squalene + 2 diphosphate + NAD(+) [RHEA:32299]
  Cofactors: Mg(2+)
  Location: Endoplasmic reticulum membrane; Multi-pass membrane protein
  Function: Catalyzes the condensation of 2 two farnesyl pyrophosphate moieties to form squalene. It is the first committed enzyme of the sterol biosynthesis pathway. Required for the biosynthesis of ergosterol (By similarity).
Step 2 of 3: Squalene monooxygenase, gene ERG1 (AAL141C), UniProt Q75F69, EC 1.14.14.17
  squalene + reduced [NADPH--hemoprotein reductase] + O2 = (S)-2,3-epoxysqualene + oxidized [NADPH--hemoprotein reductase] + H2O + H(+) [RHEA:25282]
  Cofactors: FAD
  Location: Microsome membrane; Multi-pass membrane protein. Endoplasmic reticulum membrane; Multi-pass membrane protein
  Function: Catalyzes the stereospecific oxidation of squalene to (S)-2,3-epoxysqualene, and is considered to be a rate-limiting enzyme in steroid biosynthesis.
  Evidence for the pathway: by similarity

Pathway: lanosterol biosynthesis (terpene metabolism) in Eremothecium gossypii (strain ATCC 10895 / CBS 109.51 / FGSC 9923 / NRRL Y-1056) (Yeast) (Ashbya gossypii).
